Relations of Homo sapiens LYSMD3 in Comparative Toxicogenomics Database, through Pathway Commons
This database curates links between chemicals and genes. Its gene-to-gene pairs are inferred by rule, often only because both genes are linked to the same chemical, so the cited papers may not show a direct effect.

LYSMD3 has its state changed by AQP7 [PMID 11972053, 32406909]; AQP9 [PMID 11972053, 19341753, 32406909]; AS3MT [PMID 28537708, 32406909]; CTSL [PMID 23968587, 32406909]; GSTO1 [PMID 16930657, 32406909]; PNP [PMID 12928150, 19248796, 32406909]; SLCO1B1 [PMID 16479312, 32406909].
LYSMD3 is affected by 2-palmitoylglycerol [PMID 37199045]; 4,4'-sulfonyldiphenol [PMID 31601247]; CGP 52608 [PMID 28238834]; Copper [PMID 20971185]; FR900359 [PMID 37730182]; aflatoxin B1 [PMID 27153756]; arsenite(3-) [PMID 32406909]; benzo[a]pyrene [PMID 27901495]; butanal [PMID 26079696]; caffeine [PMID 35688186]; cyclosporin A [PMID 20106945, 21632981, 25562108, 27989131]; dicrotophos [PMID 28302478]; diuron [PMID 35967413]; ethyl methanesulfonate [PMID 23649840]; fulvestrant [PMID 31601247]; hydrogen peroxide [PMID 18951874]; methyl methanesulfonate [PMID 23649840]; methylmercury chloride [PMID 28001369]; ozone [PMID 35430440]; pentanal [PMID 26079696]; perfluorooctane-1-sulfonic acid [PMID 27153767]; sunitinib [PMID 31533062]; valproic acid [PMID 25979313].
LYSMD3 is in a complex with G3BP1; RORA.